# (3R)-3-[(carboxylmethyl)amino]fatty acid synthase
EC 4.3.2.11
Class: Lyases > Carbon-nitrogen lyases > Amidine-lyases
Systematic name: (3R)-3-[(carboxylmethyl)amino]fatty acid glycine-lyase ((2E)-unsaturated fatty acyl-[acyl-carrier protein]-forming)
Also called: scoD (gene name); mmaD (gene name)

## Reaction
* (3R)-3-[(carboxylmethyl)amino]fatty acid + an [acyl-carrier protein] = a (2E)-unsaturated fatty acyl-[acyl-carrier protein] + glycine + H2O

## Reactions in KEGG
* (3R)-3-[(Carboxylmethyl)amino]fatty acid + Acyl-carrier protein <=> trans-2,3-Dehydroacyl-[acyl-carrier protein] + Glycine + H2O (R13038)

## Substrates
* (3R)-3-[(carboxylmethyl)amino]fatty acid; [acyl-carrier protein]

## Products
* (2E)-unsaturated fatty acyl-[acyl-carrier protein]; glycine; H2O

## Comment
* The enzyme, found in some actinobacterial species, participates in the biosynthesis of isonitrile-containing lipopeptides. It catalyses the formation of (3R)-3-[(carboxylmethyl)amino]fatty acid by the addition of glycine and the release of the product from the acyl-carrier protein.

## Orthologs
* (3R)-3-[(carboxylmethyl)amino]fatty acid synthase (scoD, mmaD, K26055)

## History
* EC 4.3.2.11 created 2022

## References
* Harris NC et al. Biosynthesis of isonitrile lipopeptides by conserved nonribosomal peptide synthetase gene clusters in Actinobacteria. Proc Natl Acad Sci U S A 114:7025-7030 (2017) PMID:28634299
* Harris NC et al. Isonitrile Formation by a Non-Heme Iron(II)-Dependent Oxidase/Decarboxylase. Angew Chem Int Ed Engl 57:9707-9710 (2018) PMID:29906336
